Organism: Bradyrhizobium diazoefficiens (strain JCM 10833 / BCRC 13528 / IAM 13628 / NBRC 14792 / USDA 110)

Sub-pathway: phosphatidylethanolamine from CDP-diacylglycerol
Step 2 of 2: Phosphatidylserine decarboxylase proenzyme, gene psd (blr3796), UniProt Q89NP2, EC 4.1.1.65
  a 1,2-diacyl-sn-glycero-3-phospho-L-serine + H(+) = a 1,2-diacyl-sn-glycero-3-phosphoethanolamine + CO2 [RHEA:20828]
  Cofactors: pyruvate
  Location: Cell membrane; Peripheral membrane protein
  Evidence for the pathway: by sequence model

Pathway: phosphatidylethanolamine biosynthesis (phospholipid metabolism) in Bradyrhizobium diazoefficiens (strain JCM 10833 / BCRC 13528 / IAM 13628 / NBRC 14792 / USDA 110).
